# BirA regulon

Organism: Lactococcus lactis subsp. cremoris SK11
Source: RegPrecise 3
Regulator type: Transcription factor
Regulation mode: repressor
Size: 6 genes in 2 operons
Method: comparative genomics reconstruction; positions are relative to the first gene's start codon

Regulated operons:
- LACR_1954-yhfT-yhfS. Site: ATAGTAACC-(16)-GTTAACTGC at -136 (score 7.2). Genes: LACR_1954: Transposase; yhfT (LACR_1955): Long-chain-fatty-acid--CoA ligase (EC 6.2.1.3); yhfS (LACR_1956): Putative acetyl-CoA acetyltransferase (EC 2.3.1.9).
- bioY2-birA-yemC. Site: GCAGTTAAC-(16)-GGTTACTAT at -98 (score 7.4). Genes: bioY2 (LACR_1953): Substrate-specific component BioY of biotin ECF transporter; birA (LACR_1952): Biotin biosynthesis repressor; Biotin-protein ligase (EC 6.3.4.15); yemC (LACR_1951): Zinc finger protein.

Biological process: Biotin biosynthesis
Effector: Biotin
Regulator family: BirA
Regulator locus tag: LACR_1952
Regulog: BirA - Streptococcaceae
